Non-coding RNAs modulate autophagy in myocardial ischemia-reperfusion injury: a systematic review
Non-coding RNAs modulate autophagy in myocardial ischemia-reperfusion injury: a systematic review. Fuwen Huang, et al. J Cardiothorac Surg. 2021;16:140. PMC8141194, F1

A diagram showing regulation of autophagy pathway by ncRNAs after myocardial ischemia-reperfusion injury. The diagram exhibited the various ncRNAs and their targets that are involved in the modulation of autophagy during myocardial ischemia-reperfusion injury. The listed targets included LC3-II, p62, Beclin-1, ULK1, Atg3, Atg5, Atg7, Atg12, Atg13, PI3K/AKT signaling pathway. MiRNAs show as in black in the yellow box, and lncRNAs in green

Candidate Homo sapiens genes, from OCR of the figure and alias matching: MIR384, RMRP, ATG16L1, ATG5, MIR638, ATG13, MTOR, ATG3, ATG7
Candidate Mus musculus genes, from OCR of the figure and alias matching: Rmrp, Atg16l1, Atg5, Atg13, Mtor, Atg3, Atg7, Mir497
